Causal activity model. Organism: Mus musculus.

1. protein binding, enabled by Mical2 [yeast 2-hybrid: PMID 18590835]
   input: Mapk1 [PMID 18590835]
   Binds Erk2

Gene products: Mapk1, Mical2

Model: Micalcl PMID:18590835